Regulated entity: KALRN
Type: protein
Organism: Homo sapiens
Identifier: O60229
Protein name: Kalirin

Curated causal relations that act on it:
- CDK5 (Cyclin-dependent kinase 5) up-regulates the activity of KALRN by phosphorylation.
  Evidence (PMID 18628310; Homo sapiens): We then demonstrated that Cdk5 phosphorylates Kalirin 7 on Thr 1590 , increasing its GEF activity slightly and changing its solubility properties.
- MAPK6 (Mitogen-activated protein kinase 6) up-regulates the activity of KALRN by phosphorylation.
  Evidence (PMID 22508986; in vitro): The brain-specific nucleotide exchange factor kalirin-7 (Kal7) was identified as an MK5 interaction partner and substrate protein. The MK5 substrate Kal7, a Rho GEF and known activator of Rac GTPases, further contributes to PAK activation and actin filament reorganization. Thus, the coordinated phosphorylation of Borg proteins and Kal7 by ERK3 and MK5 constitute a novel signaling cascade involving feed-forward circuits, multiple GTPases, and cytoskeletal elements.
- MAPKAPK5 (MAP kinase-activated protein kinase 5) up-regulates the activity of KALRN by phosphorylation at Ser487 (DVLQRPLsPGNSESL).
  Evidence (PMID 22508986; in vitro): The brain-specific nucleotide exchange factor kalirin-7 (Kal7) was identified as an MK5 interaction partner and substrate protein. The MK5 substrate Kal7, a Rho GEF and known activator of Rac GTPases, further contributes to PAK activation and actin filament reorganization. Thus, the coordinated phosphorylation of Borg proteins and Kal7 by ERK3 and MK5 constitute a novel signaling cascade involving feed-forward circuits, multiple GTPases, and cytoskeletal elements. The fragment SR3-6, but not the mutated fragment SR3-6-S487A, is phosphorylated by MK5.